RELA (RELA proto-oncogene, NF-kB subunit) (part 2 of 2)
Homo sapiens, CollecTRI

Content: signed transcription factor to target gene interactions collected from curated and text-mined resources

Activated targets, continued:
- TRAF1: ExTRI, SIGNOR, TRRUST; PMID 10823821, 11297551, 14991743, 17018379, 17673602, 19343319, 19383900, 9733516, 9733827
- TRAF2: ExTRI, SIGNOR, TRRUST; PMID 15041463, 15723831, 19392652, 21573233, 9733516
- TRIM63: ExTRI, NTNU curated; PMID 24064732
- TWIST1: ExTRI, NTNU curated, TRRUST; PMID 22253230
- UPP1: ExTRI, TRRUST; PMID 16397116, 20544543
- VCAM1: DoRothEA-A, ExTRI, HTRI, TFactS, TRRUST; PMID 10329958, 10496926, 10553096, 10833420, 10946302, 11359843, 16249517, 16317091, 16385502, 16453001, 16627481, 19281832 and 7 more
- VEGFA: TRRUST; PMID 12160329, 15517885, 15856023, 16684540, 17407600, 17673602, 18056465, 18184402, 20103608, 20538607
- VEGFD: TRRUST; PMID 18941249
- XIAP: TRRUST; PMID 14739605, 15041463, 15756023, 16157589, 16453001, 18223231, 18566231, 18761050, 18978816
- ZEB1: ExTRI, NTNU curated; PMID 16862183, 23584475

Repressed targets (62):
- SERPINA3 (serpin family A member 3): TRRUST; PMID 11027208
- TRIB3 (tribbles pseudokinase 3): TRRUST; PMID 12736262
- PCK1 (phosphoenolpyruvate carboxykinase 1): ExTRI, NTNU curated; PMID 10913132, 20137375
- COL2A1 (collagen type II alpha 1 chain): TRRUST; PMID 19022820
- CYP2E1 (cytochrome P450 family 2 subfamily E member 1): GEREDB, TRRUST; PMID 19002106, 19928584
- PIN1 (peptidylprolyl cis/trans isomerase, NIMA-interacting 1): ExTRI, GEREDB; PMID 16950761, 19458071, 19668231
- CCN2 (cellular communication network factor 2): ExTRI, HTRI, NTNU curated; PMID 19385047, 20018891
- GNRH2 (gonadotropin releasing hormone 2): ExTRI, TRRUST; PMID 17451432
- ALOX5 (arachidonate 5-lipoxygenase): TRRUST; PMID 15517885
- DDIT3 (DNA damage inducible transcript 3): ExTRI, NTNU curated; PMID 11360202
- ABCA1 (ATP binding cassette subfamily A member 1): ExTRI, TRRUST; PMID 17135302
- REPS2 (RALBP1 associated Eps domain containing 2): TRRUST; PMID 15184881
- PGR (progesterone receptor): TRRUST; PMID 8626413
- TLR9 (toll like receptor 9): ExTRI, NTNU curated, TRRUST; PMID 15294971, 25194054
- PDK4 (pyruvate dehydrogenase kinase 4): TRRUST; PMID 21625432
- CLDN5 (claudin 5): ExTRI, NTNU curated; PMID 22138107
- LTC4S (leukotriene C4 synthase): TRRUST; PMID 12574384
- CSN2 (casein beta): ExTRI, NTNU curated; PMID 10834938
- IL12B (interleukin 12B): CytReg, ExTRI, NTNU curated, TRRUST; PMID 10657616, 10940886, 11058167, 11792125, 12077291, 12517966, 12820969, 14688340, 14976188, 15251981, 15270850, 16166378 and 15 more
- TIMP1 (TIMP metallopeptidase inhibitor 1): ExTRI, TRRUST; PMID 14600595, 17012236
- BRMS1 (BRMS1 transcriptional repressor and anoikis regulator): ExTRI, NTNU curated; PMID 19165610, 21765477
- CSF1 (colony stimulating factor 1): CytReg, ExTRI, TRRUST; PMID 10919279, 11949945, 18566389, 21106671, 21825016, 21895511
- CDX2 (caudal type homeobox 2): ExTRI, NTNU curated; PMID 12360479
- BHMT (betaine--homocysteine S-methyltransferase): ExTRI, TRRUST; PMID 16953798
- COL1A1 (collagen type I alpha 1 chain): GEREDB, TFactS, TRRUST; PMID 10541434, 11277268
- BMP4 (bone morphogenetic protein 4): ExTRI, SIGNOR; PMID 17350185
- CDKN2A (cyclin dependent kinase inhibitor 2A): ExTRI, NTNU curated; PMID 17546045
- ELN (elastin): ExTRI, NTNU curated; PMID 12055073
- COMT (catechol-O-methyltransferase): SIGNOR; PMID 19291302
- IGF1 (insulin like growth factor 1): ExTRI, NTNU curated; PMID 18719026
- BAX (BCL2 associated X, apoptosis regulator): ExTRI, TRRUST; PMID 18034190, 18158998, 20056115
- HSD17B1 (hydroxysteroid 17-beta dehydrogenase 1): ExTRI, NTNU curated; PMID 15072545
- AKT2 (AKT serine/threonine kinase 2): TRRUST; PMID 20514445
- AKT1 (AKT serine/threonine kinase 1): ExTRI, TRRUST; PMID 18031796, 20186924, 20649564
- EGR1 (early growth response 1): ExTRI, TFactS, TRRUST; PMID 15616591, 19276347, 20427719, 21983014
- NR3C1 (nuclear receptor subfamily 3 group C member 1): ExTRI, NTNU curated; PMID 10935546
- TNFRSF10A (TNF receptor superfamily member 10a): GEREDB, TRRUST; PMID 12615723, 21243522
- PPARD (peroxisome proliferator activated receptor delta): TRRUST; PMID 14708613
- GAST (gastrin): ExTRI, NTNU curated; PMID 24009751
- CCL22 (C-C motif chemokine ligand 22): CytReg, TRRUST; PMID 12820969, 17018379, 19122653
- CYP1A2 (cytochrome P450 family 1 subfamily A member 2): GEREDB; PMID 19002106
- FGF10 (fibroblast growth factor 10): ExTRI, NTNU curated; PMID 23558680
- CYP3A4 (cytochrome P450 family 3 subfamily A member 4): DoRothEA-A, GEREDB, HTRI, TRRUST; PMID 16608838, 19002106
- CCNE1 (cyclin E1): ExTRI, NTNU curated; PMID 20385564
- THBD (thrombomodulin): TRRUST; PMID 17211835, 22406829
- PCK2 (phosphoenolpyruvate carboxykinase 2, mitochondrial): GEREDB, SIGNOR, TRRUST; PMID 20137375
- PPARA (peroxisome proliferator activated receptor alpha): ExTRI, NTNU curated, TRRUST; PMID 10542237, 20054868
- AR (androgen receptor): ExTRI, GEREDB, TRRUST; PMID 14576180, 14715080, 15517885, 16619263, 24466341
- BNIP3 (BCL2 interacting protein 3): ExTRI, TFactS; PMID 17082476, 19088195
- CYP19A1 (cytochrome P450 family 19 subfamily A member 1): TRRUST; PMID 15459115, 18519709
- CREB1 (cAMP responsive element binding protein 1): ExTRI, NTNU curated; PMID 20137375
- COL1A2 (collagen type I alpha 2 chain): DoRothEA-A, HTRI, TRRUST; PMID 10201951
- NR1I2 (nuclear receptor subfamily 1 group I member 2): GEREDB; PMID 16608838
- PPARG (peroxisome proliferator activated receptor gamma): ExTRI, NTNU curated; PMID 12732648
- BCL2L11 (BCL2 like 11): ExTRI, NTNU curated, TRRUST; PMID 18223231, 23874387
- IGF1R (insulin like growth factor 1 receptor): ExTRI, NTNU curated; PMID 23416929
- GKN2 (gastrokine 2): TRRUST; PMID 17595528
- EPCAM (epithelial cell adhesion molecule): TRRUST; PMID 11505407
- TRPC6 (transient receptor potential cation channel subfamily C member 6): ExTRI, NTNU curated; PMID 23525112
- MYOCD (myocardin): ExTRI, NTNU curated; PMID 18296632
- CASP8 (caspase 8): GEREDB; PMID 12615723
- HNF4A (hepatocyte nuclear factor 4 alpha): NTNU curated; PMID 22301786

Targets with no sign in the literature, counted as activated by default (262):
- POU2F2: TRRUST; PMID 9360945
- AQP5: ExTRI; PMID 20522648
- EVPL: ExTRI; PMID 9393872
- SLC9A2: TRRUST; PMID 11254504
- ADGRG3: ExTRI; PMID 24113187
- YY1: ExTRI, NTNU curated, TFactS, TRRUST; PMID 16784892, 17438126
- FOSL1: GEREDB; PMID 15615716
- CFAP20: ExTRI; PMID 7706261
- IL7R: HTRI; PMID 18226221
- CALM1: ExTRI; PMID 12556500
- E2F1: TRRUST; PMID 16725311
- MED1: ExTRI; PMID 23630580
- HSD11B1: ExTRI; PMID 24243637
- NR4A1: DoRothEA-A, HTRI; PMID 20018891
- BDKRB1: TRRUST; PMID 15705059
- HAMP (hepcidin antimicrobial peptide): ExTRI; PMID 16494782
- ILK: ExTRI; PMID 21278793
- CXCL14: ExTRI; PMID 16825293, 19929594, 8530498
- MCL1: ExTRI, TRRUST; PMID 18223231, 18761050, 19303700, 22496479, 24529193
- TRPC1: TRRUST; PMID 16709572
- BCLAF1: ExTRI; PMID 21454709
- LYZ: ExTRI; PMID 8546707
- SULT1E1: ExTRI; PMID 12757742
- OLR1: TRRUST; PMID 15001526
- AVP: ExTRI; PMID 12454009
- RELA: ExTRI; PMID 10718920, 10935546, 11964305, 20137375, 20547752, 20617556, 20813833, 21537341, 21734074, 22627140, 23166597, 9129150
- WNT5A: ExTRI; PMID 21035559
- STAT4: TRRUST; PMID 17046972
- IFNL3: CytReg, ExTRI; PMID 10200596, 17785777
- BEX2: ExTRI; PMID 20482821
- TNFRSF18: ExTRI; PMID 18832697
- ERVW-1: ExTRI; PMID 17258784
- ERAP1: TRRUST; PMID 20103633
- AQP2: ExTRI; PMID 18703515
- F8: TRRUST; PMID 10959692
- IGF2BP2: TRRUST; PMID 17426251
- BTG2: ExTRI, NTNU curated, TRRUST; PMID 17363596
- JAK1: ExTRI; PMID 22254182
- SPARC: ExTRI; PMID 18719026
- MTR: ExTRI; PMID 17258784
- PLA2G2A: TRRUST; PMID 11899260
- TAPBP (TAP binding protein): TRRUST; PMID 18694960
- PRL: ExTRI; PMID 15072545
- PTPN6: TRRUST; PMID 18948549
- PRKCG: ExTRI; PMID 20462637
- TREM1: ExTRI, NTNU curated; PMID 22890222
- PHEX: ExTRI, NTNU curated; PMID 20817730
- HLA-F: TRRUST; PMID 11137213
- PPIG: TRRUST; PMID 19928584
- ATM: ExTRI; PMID 21131783
- PSMB9: TRRUST; PMID 18694960
- HTRA1: ExTRI; PMID 23982886
- TRIM21: TRRUST; PMID 23391827
- HDAC1 (histone deacetylase 1): TRRUST; PMID 23027620
- MTDH: ExTRI; PMID 16452207
- GC (GC vitamin D binding protein): ExTRI; PMID 10760263
- KISS1: ExTRI; PMID 11060311
- SGK1 (serum/glucocorticoid regulated kinase 1): ExTRI, NTNU curated; PMID 18586672
- HSP90AA1: ExTRI; PMID 16483936
- MYOD1: ExTRI; PMID 21127072
- GSK3A: TRRUST; PMID 11579131
- PTX3: DoRothEA-A, HTRI; PMID 18226221
- STC2: HTRI; PMID 18226221
- CD40LG: DoRothEA-A, ExTRI, HTRI, TRRUST; PMID 10369418, 11160303, 11529914, 21243522
- TNFSF14: TRRUST; PMID 21243522
- CD74: DoRothEA-A, HTRI, TRRUST; PMID 8164652
- PRKD3: ExTRI; PMID 22797919
- CYBB: GEREDB; PMID 16407283
- CHFR: ExTRI; PMID 19448676
- GCLC (glutamate-cysteine ligase catalytic subunit): TRRUST; PMID 11233143
- NCOR2: TRRUST; PMID 17876798
- TLR3: TRRUST; PMID 16423052, 20658750
- TNIP3: TRRUST; PMID 18081698
- BACE1: ExTRI, GOA, TRRUST; PMID 17385716, 21329555
- FCGRT: DoRothEA-A, HTRI; PMID 17709515
- P2RY2: GEREDB; PMID 19734210
- CYP3A7: TRRUST; PMID 19928584
- KRT35 (keratin 35): ExTRI; PMID 18021261
- ELAVL1: ExTRI; PMID 18824170
- PTGFR: TRRUST; PMID 16855208
- KMT2A: ExTRI; PMID 24054986
- NPPB: SIGNOR, TRRUST; PMID 15837525
- NPPA: ExTRI; PMID 17496784
- TRAF6: ExTRI; PMID 24578159
- OGA: ExTRI; PMID 11395507, 18397880
- TP53BP1: ExTRI; PMID 8524315, 8910340
- MAPK1: ExTRI; PMID 22387281
- TP53BP2 (tumor protein p53 binding protein 2): ExTRI; PMID 24127607
- TNFSF11: ExTRI; PMID 23782702
- FBP1: TRRUST; PMID 11023824
- DMP1: ExTRI; PMID 17546045, 21062982
- LTA: ExTRI; PMID 22178270
- BHLHE40: ExTRI, HTRI; PMID 20018891, 22967044
- FOSB: HTRI; PMID 20018891
- CYP27B1: TRRUST; PMID 19928584
- JUN: GEREDB; PMID 10646503, 17310108
- LEP (leptin): ExTRI; PMID 12423202
- NR4A2: ExTRI, HTRI, NTNU curated; PMID 11884470, 20018891
- G0S2: HTRI; PMID 18226221
- ALOX5AP: TRRUST; PMID 20194722
- TNFRSF11A (TNF receptor superfamily member 11a): ExTRI; PMID 7507507
- SRC (SRC proto-oncogene, non-receptor tyrosine kinase): ExTRI; PMID 17495236
- ST8SIA1: ExTRI; PMID 23626833
- THOC1 (THO complex subunit 1): ExTRI; PMID 22952718
- PDCD4: ExTRI; PMID 24413684
- NAF1: ExTRI, NTNU curated; PMID 15722553
- CD8A: ExTRI; PMID 15920533
- NGB (neuroglobin): ExTRI; PMID 22239089
- CCN1: ExTRI, HTRI; PMID 20018891, 22253074
- SERPINE1: ExTRI, NTNU curated, TRRUST; PMID 10839991, 11757833, 12675842, 15631825
- DUSP1: ExTRI; PMID 18508759
- GLRX: ExTRI; PMID 21762778
- PARP1: ExTRI; PMID 23402310
- CR2: DoRothEA-A, HTRI, TRRUST; PMID 12444129
- ITCH: ExTRI; PMID 23782702
- ABL1: ExTRI; PMID 9393872
- ADORA3: TRRUST; PMID 17216675
- F2: ExTRI; PMID 11463837, 19351910
- PTGER4: TRRUST; PMID 23300802
- BDNF: HTRI; PMID 18226221
- CD44: ExTRI; PMID 19003818
- MAF: ExTRI; PMID 14688382
- hsa-miR-224-5p: ExTRI; PMID 22178270, 23474441
- MUC5AC: ExTRI, NTNU curated, TRRUST; PMID 19841186
- CDKN1A: ExTRI, NTNU curated, TRRUST; PMID 18269916, 18954936, 22305266, 23037503
- CD28: ExTRI, TRRUST; PMID 16365455, 21268019, 7623820
- ADORA2A: TRRUST; PMID 17082635
- TAP1: TRRUST; PMID 18694960
- MUC17: TRRUST; PMID 16737958
- GH1: ExTRI; PMID 18719026
- APPL1: ExTRI; PMID 22685329
- NGF: ExTRI; PMID 17150179
- MAPK8: ExTRI; PMID 21350211
- NCOR1: ExTRI, TRRUST; PMID 11884528, 17876798
- UCHL1: ExTRI; PMID 21210816
- HLA-DRB1: ExTRI; PMID 15964798, 18421578
- ME3: ExTRI; PMID 21357467
- CIITA: ExTRI; PMID 10845913
- TSPOAP1: ExTRI; PMID 14609739
- MIR145: ExTRI; PMID 24548410
- SUB1: ExTRI; PMID 21127072
- RPS6KA4 (ribosomal protein S6 kinase A4): ExTRI; PMID 19933278
- TRADD: ExTRI; PMID 21573233
- CCL4: CytReg, TRRUST; PMID 11342414, 22030901, 27737814
- DEFB4B: DoRothEA-A, ExTRI, HTRI, TRRUST; PMID 11207625, 12682256, 16417227, 21518253
- KDM2A: TRRUST; PMID 20080798
- CHUK: ExTRI; PMID 15047705
- CD46 (CD46 molecule): ExTRI; PMID 22723832
- TSLP (thymic stromal lymphopoietin): TRRUST; PMID 22270071
- SPN: ExTRI; PMID 10908570
- RNH1: ExTRI; PMID 23474441
- FGF7: TRRUST; PMID 9869450
- FST (follistatin): HTRI; PMID 18226221
- TAP2: TRRUST; PMID 18694960
- IL33: ExTRI; PMID 22708120
- STAT5A: ExTRI; PMID 10834938
- IGFBP5: HTRI; PMID 18226221
- FCGR1A: ExTRI; PMID 9748323
- PADI4: ExTRI; PMID 24140127
- AKIP1: ExTRI; PMID 23604637
- CBS (cystathionine beta-synthase): ExTRI; PMID 23699514
- KMT5C: ExTRI; PMID 21357467
- MIF: TRRUST; PMID 18710704
- RBP4: ExTRI; PMID 9528780
- ITGAX: TRRUST; PMID 7678251
- RAPSN: ExTRI; PMID 20720118
- COL7A1: TRRUST; PMID 10086338
- MAP3K14: ExTRI; PMID 15047705, 22685329
- CARD8: ExTRI, TRRUST; PMID 17878386
- OLFM4: ExTRI, NTNU curated, TRRUST; PMID 18764868, 19908244
- TNFRSF11B: HTRI; PMID 18226221
- PTPN13: TRRUST; PMID 11696979, 16306044
- NOD2: ExTRI; PMID 12194982, 18284470
- BGLAP: ExTRI; PMID 15211579
- KLF2: ExTRI; PMID 15988006
- GRIN1: TRRUST; PMID 15950782
- REN: ExTRI, NTNU curated; PMID 15857826
- MYD88 (MYD88 innate immune signal transduction adaptor): ExTRI; PMID 20702415
- TNFRSF1A (TNF receptor superfamily member 1A): ExTRI; PMID 21573233
- NQO1: HTRI; PMID 9058597
- PADI1: HTRI; PMID 20596086
- RELB: ExTRI; PMID 15596805, 17446175
- CCL13 (C-C motif chemokine ligand 13): TRRUST; PMID 10049733
- TERT: TRRUST; PMID 18541630
- IKBKB: ExTRI; PMID 11463837, 15047705, 19929594, 21573233
- CREB3: TRRUST; PMID 17296613
- ADRA1D: ExTRI; PMID 10541434
- CARM1: ExTRI, TRRUST; PMID 16497732, 20462455
- NFATC1 (nuclear factor of activated T cells 1): ExTRI; PMID 18710934
- PTGS1: TRRUST; PMID 19570036
- CYP1A1: TRRUST; PMID 19928584
- CAMK4: ExTRI; PMID 12145335
- RGS1: HTRI; PMID 20018891
- CD69: TRRUST; PMID 10480634
- NFKBIZ: TRRUST; PMID 20220144
- CASP9: TRRUST; PMID 20056115
- STAT3: TRRUST; PMID 25040843
- HMOX1: ExTRI, NTNU curated, TRRUST; PMID 19752329, 8016102
- TAFAZZIN: ExTRI; PMID 20049872
- ADAM12: ExTRI; PMID 20688878
- APOE: ExTRI; PMID 18467438
- GADD45G: TRRUST; PMID 23681230
- SFTPA1 (surfactant protein A1): TRRUST; PMID 12040027
- RGS20: HTRI; PMID 18226221
- AMIGO2: HTRI; PMID 18226221
- BCL10: ExTRI; PMID 22579587
- DYNC1H1: ExTRI; PMID 18158642
- ING4: ExTRI; PMID 15029197, 20534538
- KEAP1: ExTRI; PMID 20416283
- SERPINB2: ExTRI; PMID 19074642
- NFKB2: ExTRI; PMID 15755876, 7541912, 9056676, 9528780
- GFI1: ExTRI; PMID 20547752
- BCR: ExTRI; PMID 9393872
- GRP: ExTRI; PMID 21537341
- PMP22: ExTRI; PMID 23144749
- LY96 (lymphocyte antigen 96): ExTRI; PMID 21572044
- CRYGC: ExTRI; PMID 18772140
- CCK: TRRUST; PMID 11022044
- TEC: ExTRI; PMID 19843184
- PCYT2: TRRUST; PMID 18583706
- ERAP2 (endoplasmic reticulum aminopeptidase 2): TRRUST; PMID 20103633
- PPP1R3A: ExTRI; PMID 24260304
- NR4A3: HTRI; PMID 20018891
- STAT1: TRRUST; PMID 25040843
- MADCAM1: TRRUST; PMID 15483224
- HDAC7: TRRUST; PMID 21243522
- TLR5: ExTRI, NTNU curated; PMID 19303953
- CASP3: TRRUST; PMID 20056115
- MIR21: ExTRI; PMID 20813833
- CCR5: ExTRI, TRRUST; PMID 12745546, 19469019, 9840284
- TNFRSF4: ExTRI; PMID 17641042
- EIF4H: ExTRI; PMID 23776612
- MIA: HTRI; PMID 12665595
- MUC6: TRRUST; PMID 15979574
- PIGR: DoRothEA-A, HTRI, TRRUST; PMID 10803841
- MAPK14 (mitogen-activated protein kinase 14): ExTRI; PMID 11463837
- TNFRSF9: TRRUST; PMID 12706838
- GABPB2: HTRI; PMID 18226221
- CD38: ExTRI, TRRUST; PMID 17322278, 18341691, 18384744, 18441094
- TP63: ExTRI; PMID 20052674
- MSTN: ExTRI; PMID 24145431
- GPHB5: ExTRI; PMID 19095738
- EGF: ExTRI; PMID 15964798, 21912613, 23383347
- NFKBIA: ExTRI, IntAct, TRRUST; PMID 11060311, 11744993, 12859951, 12885753, 15499023, 17876798, 18204072, 18981184, 22723832, 23422506, 23450368, 24083678 and 3 more
- SNAI2: GEREDB; PMID 19389392
- VWF: TRRUST; PMID 10848823
- TGM2: ExTRI, NTNU curated; PMID 21156794
- IFNA4: ExTRI; PMID 9446577
- UCN: ExTRI; PMID 10630405
- TRIM28: ExTRI; PMID 21810609
- NFKBIE: ExTRI; PMID 15634922
- LTB: CytReg, ExTRI; PMID 22742857, 8786306
- ADAMTS5: ExTRI; PMID 23963448
- SP1: ExTRI; PMID 10718920
- WT1: ExTRI, TRRUST; PMID 11243407, 9572484
- KDM1A: ExTRI; PMID 19208907, 23423566
- KLK3: TFactS, TRRUST; PMID 11909978, 15517885
- NEUROD4: ExTRI; PMID 19624579
- FOXO3: TRRUST; PMID 19299143
- CSNK2A1: TRRUST; PMID 19027835
- PSMB10: TRRUST; PMID 18694960
- TANK: ExTRI; PMID 21138416, 23771139
